VHL mutation
KEGG variant 7428v2, Homo sapiens
Type: 
Gene: VHL  von Hippel-Lindau tumor suppressor

Variations:
- mutation R167Q; ClinVar: 2216; dbSNP: rs5030821; COSM: 17983
- mutation C162F; ClinVar: 43604; dbSNP: rs397516444; COSM: 25676
- mutation N78S; ClinVar: 93326; dbSNP: rs5030804; COSM: 17855 5006570
- mutation Y98H; ClinVar: 2223; dbSNP: rs5030809
- mutation D121Y; COSM: 34019
- mutation V130F; COSM: 97148

Networks:
- HIF-1 signaling (cancer) (nt06225)
- Renal cell carcinoma (nt06264)

Diseases:
- Renal cell carcinoma (H00021)

References:
- Couve S et al. Genetic evidence of a precisely tuned dysregulation in the hypoxia signaling pathway during oncogenesis. Cancer Res 74:6554-64 (2014) doi:10.1158/0008-5472.CAN-14-1161
- Rechsteiner MP et al. VHL gene mutations and their effects on hypoxia inducible factor HIFalpha: identification of potential driver and passenger mutations. Cancer Res 71:5500-11 (2011) doi:10.1158/0008-5472.CAN-11-0757
- Arjumand W and Sultana S. Role of VHL gene mutation in human renal cell carcinoma. Tumour Biol 33:9-16 (2012) doi:10.1007/s13277-011-0257-3
